Organism: Homo sapiens

Regulation collected from pathway and interaction resources:
- Binding partners, no direction known: INIP [HINT, IntAct; PMID 19683501, 24630995, 38570683]; INTS6 [HINT, Wang; PMID 23986477, 33434574, 33961781, 34400606, 38570683]; NABP1 [IntAct, SPIKE; PMID 19683501, 19605351]; NABP2 [HINT, IntAct, SPIKE; PMID 19683501, 23986477, 24630995, 28506294, 33961781, 38570683, 19605351]; SSBP1 [SPIKE; PMID 19759019]

Intercellular roles and location: intracellular

Target: INTS3
Identifier: Q68E01
Protein name: Integrator complex subunit 3